glucosamine-6-phosphate deaminase (Glucosamine-6-phosphate deaminase, nagB, UniProt P0A759)

Organism: Escherichia coli K-12
EC: 3.5.99.6
Copies in the complex: 6

Reactions catalysed:
Glucosamine 6-phosphate + Water => Ammonium + β-D-fructofuranose 6-phosphate
D-glucosamine 6-phosphate + Water => Ammonium + β-D-fructofuranose 6-phosphate

Function:
Involved in carbohydrate metabolic process. Catalyzes the reversible isomerization-deamination of glucosamine 6-phosphate (GlcN6P) to form fructose 6-phosphate (Fru6P) and ammonium ion.